stachyose biosynthesis (MetaCyc pathway; reactions matched in BKMS-react)

1. alpha-D-galactosyl-(1->3)-1D-myo-inositol + raffinose = myo-inositol + stachyose
   enzyme: galactinol-raffinose galactosyltransferase (EC 2.4.1.67)
   note: natural substrates
   ids: KEGG R03418,R06042; MetaCyc 2.4.1.67-RXN; SABIO-RK 3217; BRENDA BR47524
2. alpha-D-galactosyl-(1->3)-1D-myo-inositol + sucrose = myo-inositol + raffinose
   enzyme: galactinol-sucrose galactosyltransferase (EC 2.4.1.82) [Arabidopsis thaliana RFS1, RFS2, RFS4, RFS5, RFS6]
   note: natural substrates
   ids: KEGG R02411,R06071; MetaCyc 2.4.1.82-RXN; SABIO-RK 2349; BRENDA BR47525
3. UDP-alpha-D-galactose + myo-inositol = UDP + O-alpha-D-galactosyl-(1->3)-1D-myo-inositol
   enzyme: inositol 3-alpha-galactosyltransferase (EC 2.4.1.123) [Arabidopsis thaliana GOLS1, GOLS2, GOLS3, GOLS4, GOLS5, GOLS6, GOLS7, GOLS10]
   note: natural substrates
   ids: KEGG R01192,R06214; MetaCyc 2.4.1.123-RXN; BRENDA BR47555
Gene names in square brackets are Swiss-Prot proteins with that EC number.